cis-1,2-dihydro-1,2-dihydroxynaphthalene/dibenzothiophene dihydrodiol dehydrogenase
KEGG ortholog K14582
Symbol: nahB, doxE
EC: 1.3.1.29, 1.3.1.60

[Reactions catalysed]
- cis-1,2-Dihydronaphthalene-1,2-diol + NAD+ <=> Naphthalene-1,2-diol + NADH + H+ (R04115)
- cis-1,2-Dihydroxy-1,2-dihydro-8-methylnaphthalene + NAD+ <=> 1,2-Dihydroxy-8-methylnaphthalene + NADH + H+ (R06910)
- cis-1,2-Dihydroxy-1,2-dihydro-7-hydroxymethylnaphthalene + NAD+ <=> 1,2-Dihydroxy-7-hydroxymethylnaphthalene + NADH + H+ (R06931)
- Anthracene-cis-1,2-dihydrodiol + NAD+ <=> 1,2-Anthracenediol + NADH + H+ (R07705)
- cis-4,5-Dihydroxy-4,5-dihydropyrene + NAD+ <=> 4,5-Dihydroxypyrene + NADH + H+ (R09162)
- Benzo[a]pyrene-cis-9,10-dihydrodiol + NAD+ <=> 9,10-Dihydroxybenzo[a]pyrene + NADH + H+ (R09183)

[Pathways]
- Polycyclic aromatic hydrocarbon degradation (map00624)
- Naphthalene degradation (map00626)
- Metabolic pathways (map01100)
- Microbial metabolism in diverse environments (map01120)
- Degradation of aromatic compounds (map01220)

[Modules]
- Naphthalene degradation, naphthalene => salicylate (M00534)

[Functional classification]
- Enzymes > 1. Oxidoreductases > 1.3  Acting on the CH-CH group of donors > 1.3.1  With NAD+ or NADP+ as acceptor > 1.3.1.29  cis-1,2-dihydro-1,2-dihydroxynaphthalene dehydrogenase
- Enzymes > 1. Oxidoreductases > 1.3  Acting on the CH-CH group of donors > 1.3.1  With NAD+ or NADP+ as acceptor > 1.3.1.60  dibenzothiophene dihydrodiol dehydrogenase
- Dioxygenases [br01602.html] > Dioxygenases in aromatic ring cleavage

[Cross-references]
- GO: 0018505 0018513

[References]
- Denome SA et al. Metabolism of dibenzothiophene and naphthalene in Pseudomonas strains: complete DNA sequence of an upper naphthalene catabolic pathway. J Bacteriol 175:6890-901 (1993) PMID:8226631
